Pathway figure: Koppisch and Poulter’s synthesis of MEP from 1, 2-propane diol
Paper: Synthetic Routes to Methylerythritol Phosphate Pathway Intermediates and Downstream Isoprenoids. Sarah K Jarchow-Choy, et al. Curr Org Chem. 2014 Apr;18(8):1050-1072. PMC4082188, F15
